MNXR206399: reaction in the MetaNetX namespace

Reaction: H(+) (MNXM1) + octadecanoate (MNXM236) + LysoPA(18:0/0:0) (MNXM734213) = 3-(Phosphonooxy)-1,2-propanediyl dioctadecanoate (MNXM737489) + H2O (WATER)
Mass and charge balanced.
Compounds:
- H(+) (MNXM1; mnx:PROTON), H, charge 1, SMILES [H+]
- octadecanoate (MNXM236; chebi:25629), C18H35O2, charge -1, SMILES CCCCCCCCCCCCCCCCCC(=O)[O-]
- LysoPA(18:0/0:0) (MNXM734213; chebi:170124), C21H43O7P, charge 0, SMILES CCCCCCCCCCCCCCCCCC(=O)OCC(O)COP(=O)(O)O
- 3-(Phosphonooxy)-1,2-propanediyl dioctadecanoate (MNXM737489; chebi:176709), C39H77O8P, charge 0, SMILES CCCCCCCCCCCCCCCCCC(=O)OCC(COP(=O)(O)O)OC(=O)CCCCCCCCCCCCCCCCC
- H2O (WATER; mnx:WATER), H2O, charge 0, SMILES [H]O[H]

The same reaction in each source database:
- VMH PLIPA2A180: Water + 1,2-dioctadecanoyl-sn-glycerol 3-phosphate => h + octadecanoate (n-C18:0) + 1-octadecanoyl-sn-glycerol 3-phosphate
